MNXR193212: reaction in the MetaNetX namespace

Reaction: sulfo-bis(guanylyl molybdopterin) cofactor (MNXM1134084) + a [bis(guanylyl molybdopterin) cofactor chaperone]-L-cysteine (MNXM1134520) + Acceptor (MNXM8975) + H2O (WATER) = a [bis(guanylyl molybdopterin) cofactor chaperone]-bis(guanylyl molybdopterin) cofactor (MNXM1134475) + a [bis(guanylyl molybdopterin) cofactor chaperone]-S-sulfanyl-L-cysteine (MNXM1134519) + a reduced two electron carrier (MNXM36)
Not balanced or not checked.
Compounds:
- sulfo-bis(guanylyl molybdopterin) cofactor (MNXM1134084; metacycM:CPD-23449), C40H44MoN20O26P4S5*, charge -4, SMILES [*][Mo]12(=S)(SC3=C(S1)[C@@H]1NC4=C(N=C(N)NC4=O)N[C@@H]1O[C@@H]3COP(=O)([O-])OP(=O)([O-])OC[C@H]1O[C@@H](N3C=NC4=C3N=C(N)NC4=O)[C@H](O)[C@@H]1O)SC1=C(S2)[C@@H]2NC3=C(N=C(N)NC3=O)N[C@@H]2O[C@@H]1COP(=O)([O-])OP(=O)([O-])OC[C@H]1O[C@@H](N2C=NC3=C2N=C(N)NC3=O)[C@H](O)[C@@H]1O
- a [bis(guanylyl molybdopterin) cofactor chaperone]-L-cysteine (MNXM1134520; metacycM:Mo-bis-MGD-Chaperone-L-cysteine), C3H5NOS*2, charge 0, SMILES [*]N[C@@H](CS)C([*])=O
- Acceptor (MNXM8975; keggC:C00028)
- H2O (WATER; mnx:WATER), H2O, charge 0, SMILES [H]O[H]
- a [bis(guanylyl molybdopterin) cofactor chaperone]-bis(guanylyl molybdopterin) cofactor (MNXM1134475; metacycM:Loaded-Mo-bis-MGD-Chaperones), C40H44MoN20O27P4S4*, charge -4, SMILES [*][Mo]12(=O)(SC3=C(S1)[C@@H]1NC4=C(N=C(N)NC4=O)N[C@@H]1O[C@@H]3COP(=O)([O-])OP(=O)([O-])OC[C@H]1O[C@@H](N3C=NC4=C3N=C(N)NC4=O)[C@H](O)[C@@H]1O)SC1=C(S2)[C@@H]2NC3=C(N=C(N)NC3=O)N[C@@H]2O[C@@H]1COP(=O)([O-])OP(=O)([O-])OC[C@H]1O[C@@H](N2C=NC3=C2N=C(N)NC3=O)[C@H](O)[C@@H]1O
- a [bis(guanylyl molybdopterin) cofactor chaperone]-S-sulfanyl-L-cysteine (MNXM1134519; metacycM:Mo-bis-MGD-Chaperone-Cys-Persulfide), C3H5NOS2*2, charge 0, SMILES [*]N[C@@H](CSS)C([*])=O
- a reduced two electron carrier (MNXM36; metacycM:Donor-H2), H4*, charge 0, SMILES [H][*]([H])([H])[H]
EC numbers: 2.8.1

The same reaction in each source database:
- MetaCyc RXN-21550: a [bis(guanylyl molybdopterin) cofactor chaperone]-bis(guanylyl molybdopterin) cofactor + a [bis(guanylyl molybdopterin) cofactor chaperone]-S-sulfanyl-L-cysteine + a reduced two electron carrier => a [bis(guanylyl molybdopterin) cofactor chaperone]-L-cysteine + sulfo-bis(guanylyl molybdopterin) cofactor + H2O + an oxidized electron carrier
